Ortholog: WASP homolog-associated protein with actin, membranes and microtubules
KEGG ortholog K20479
Symbol: WHAMM

Pathways:
Tight junction (map04530)

Functional classification:
KEGG Orthology (KO) > Brite Hierarchies > Protein families: genetic information processing > Membrane trafficking
Membrane trafficking > Endoplasmic reticulum (ER) - Golgi transport > Others > Others
Membrane trafficking > Others > Actin-binding proteins > Nucleation-promoting factors (NPFs)

Genes in model organisms:
Homo sapiens (human): WHAMM
Mus musculus (house mouse): Whamm
Rattus norvegicus (rat): Whamm
Danio rerio (zebrafish): whamm

Cross-references:
GO: 0071933

References:
Campellone KG et al. WHAMM is an Arp2/3 complex activator that binds microtubules and functions in ER to Golgi transport. Cell 134:148-61 (2008) doi:10.1016/j.cell.2008.05.032
